YIL082W (SGD:S000001344)
Organism: Saccharomyces cerevisiae S288C
Type: Gene Ontology causal activity model

Annotated activities:
- YIL082W has DNA binding [direct assay: PMID 21917850]
- YIL082W acts in retrotransposition [mutant phenotype: PMID 17442718]
Other statements:
- YIL082W (located in retrotransposon nucleocapsid) [direct assay: PMID 15956549]